Nitroprusside
Danio rerio, Comparative Toxicogenomics Database, MeSH D009599

Effects on cell and tissue processes:
- Nitroprusside results in increased response to 3,3',4,4',5-pentachlorobiphenyl, in Embryo, Nonmammalian (PMID 30823661)
